znf408 (ZFIN:ZDB-GENE-130530-589)
Organism: Danio rerio
Type: Gene Ontology causal activity model

Annotated activities:
- znf408 acts causally upstream of or within retina vasculature development in camera-type eye [PMID 23716654]
Other statements:
- znf408 (located in nucleus) [PMID 23716654]